Possible Homo sapiens genes, matched automatically to the figure's text: ACE2, TMPRSS2, TLR7, TLR8, MYD88, MAVS, IRF3

Caption: Innate immune response to SARS-CoV-2. The interaction of SARS-CoV-2 with targeted cells requires the recognition of viral spike (S) protein by the angiotensin-converting enzyme (ACE2) and the priming of the S protein by the host cell transmembrane serine protease 2 (TMPRSS2). SARS-CoV-2 can gain access to host cells by means of the endocytic pathway that allows virus localization into the endosomes, where the viral single-stranded (ss) RNA is detected by the endosomal Toll-like receptors (TLR)7 and 8. Soon after viral RNA recognition, the adapter protein myeloid differentiation factor 88 (MyD88), is engaged for the activation and nuclear translocation of transcriptional factors nuclear factor kappa light-chain-enhancer of activated B cells (NF-κB) and interferon regulatory factor-3 (IRF-3) and 7 (IRF-7) for the transcription of genes encoding for proinflammatory cytokines and type I and III interferons (IFNs). In addition, TLR3 can be activated by double stranded (ds) RNA, produced during viral replication, thus contributing via the TRIF pathway to a protective response in SARS-CoV-2 infection. The sensing of replicating virus also occurs by the cytosolic receptor retinoic acid-inducible gene I (RIG-I) and the melanoma differentiation-associated protein (MDA5), which in turn recruits the mitochondrial antiviral signaling protein (MAVS), then leading to the IRF-3 and IRF-7 phosphorylation required for the expression of IFNs. IKKα: I-Kappa-B Kinase Alpha; IKKβ: I-Kappa-B Kinase Beta; IKKε: I-Kappa-B kinase epsilon; TBK1: TANK binding kinase 1; TRIF: TIR domain-containing adapter protein inducing interferon (IFN)-β.
Paper: Innate Immune Response to SARS-CoV-2 Infection: From Cells to Soluble Mediators. Daniela Ricci, et al. Int J Mol Sci. 2021 Jul;22(13):7017. PMC8268312, F1
Pathway figure: Innate Immune Response to SARS-CoV-2 Infection: From Cells to Soluble Mediators
